A compound

## Properties
Formula: C8H9NO2
Exact mass: 151.0633
Mol weight: 151.16

## Reactions
Acetyl-CoA + Hydroxylaminobenzene <=> CoA + this compound (R04024, EC 2.3.1.118)

The compound described above: N-(Acetyloxy)benzenamine
KEGG compound C02709

## Cross-references
CAS: 71825-04-2
PubChem: 5672
NIKKAJI: J1.063.853D
